probable major facilitator superfamily (MFS) transporter probable MFS transporter (PA1108)

Organism: Pseudomonas aeruginosa PAO1
Location: Cytoplasmic Membrane
General function: transmembrane transport
Specific function: transporter activity